DNAJC3 (DnaJ (Hsp40) homolog, subfamily C, member 3)
Signalling relations curated in SPIKE. Organism: Homo sapiens.

- Interacts with: DNAJB1 (IP) [PMID 16189514]; HSPA1B (IP) [PMID 16713569]; THAP12 (IP) [PMID 16189514]; EIF2AK2 [PMID 8576172]